One subsystem of OptFlux repository model iTO977, a genome-scale metabolic model of Saccharomyces cerevisiae S288C: 1 reaction and 1 gene.

reaction | equation | compartment | EC | gene rule | PMID
L-serine dehydrogenase | NADP(+)_C21H28N7O17P3 + L-serine_C3H7NO3 => 2-Aminomalonate semialdehyde_C3H5NO3 + NADPH_C21H30N7O17P3 | cytoplasm | - | ORA1 | -

Subsystem: Glycine and Serine Metabolism